Possible mechanism of maternal chromium restriction on offspring
Effects of Maternal Chromium Restriction on the Long-Term Programming in MAPK Signaling Pathway of Lipid Metabolism in Mice. Qian Zhang, et al. Nutrients. 2016 Aug;8(8):488. PMC4997401, Figure 7

The possible mechanism of maternal chromium restriction on offspring. Maternal chromium restriction induces oxidative stress, then leads to hypomethylate in Map3k5 (Ask1), Tab2, Map3k4 (Mekk4), Mapk14 (p38 MAPK) promoter, activates Ppar-γ through Atf-2 to accelerate adipogenesis in adipose of mice offspring. The red box indicates hypomethylated gene promoters, and upregulated gene expression. Map3k4: mitogen-activated protein kinase kinase kinase 4; Mapk14: mitogen-activated protein kinase 14; Map3k5: mitogen-activated protein kinase kinase kinase 5; Tab2: TGF-beta activated kinase 1/MAP3K7 binding protein 2; Tak1: Transforming growth factor-β-activated kinase 1; Ask1: apoptosis signal-regulated kinase 1; Mkk3/6: mitogen-activated protein kinase kinase 3/6; Pparγ: peroxisome proliferator activated receptor gammas; Atf2: activating transcription factor 2.
